Long Non-coding RNAs in the Development of Aging-Related Neurodegenerative Diseases
Roles of Long Non-coding RNAs in the Development of Aging-Related Neurodegenerative Diseases. Yu-Qing Ni, et al. Front Mol Neurosci. 2022;15:844193. PMC8964039, F2

Molecular mechanisms of lncRNAs in AD. Overexpression of BACE1-AS, BC200, and BDNF-AS is associated with BACE1 activity. Elevated level of 51A in AD patient altered splicing mode of SORL1, causing damage to APP processing and leading to promotion of the Aβ deposition. Upregulation of BC1 induces APP mRNA translation by binding to FMRP. Enhanced expression of NDM29 induces APP synthesis. Overexpression of LRP1-AS is involved in regulating Aβ accumulation. NAT-RAD18 level is upregulated in response to Aβ40. Overexpression of 17A is tightly associated with Aβ secretion and Aβ42 production. Down-expression of MEG3 promotes neuroinflammation via PI3/Akt pathway. Significantly upregulated expression of MALAT1 inhibits neuroinflammation through reducing IL-6 and TNF-α. NEAT1 and linc00507 have been characterized to be involved in Tau. Upregulation of NEAT1 promoted Tau protein phosphorylation by sponging miR-107, while elevated level of linc00507 enhances hyperphosphorylation of Tau protein through regulating miR-181c-5p/MAPT/TTBK1 pathway. Upregulation of NETA1 and MALAT1 promoted cell apoptosis by targeting miR-15/107 and miR-125b, respectively. In addition, EBF3-AS exhibits a role in regulating neurons apoptosis.

Automatic matches of the figure's words to Homo sapiens gene names (unchecked): BDNF-AS, MEG3, EBF3-AS1, GDNF, BDNF, APP, MAPT
Automatic matches of the figure's words to Mus musculus gene names (unchecked): Bc1, Meg3, Gdnf, Bdnf, App, Mapt
